Organism: Caulobacter vibrioides (strain ATCC 19089 / CIP 103742 / CB 15) (Caulobacter crescentus)

Member: Glycerol-3-phosphate dehydrogenase [NAD(P)+], gene gpsA (CC_0070), UniProt P58141, EC 1.1.1.94
  dihydroxyacetone phosphate + NADH + H(+) => sn-glycerol 3-phosphate + NAD(+) [RHEA:11092]
  dihydroxyacetone phosphate + NADPH + H(+) => sn-glycerol 3-phosphate + NADP(+) [RHEA:11096]
  Location: Cytoplasm
  Function: Catalyzes the reduction of the glycolytic intermediate dihydroxyacetone phosphate (DHAP) to sn-glycerol 3-phosphate (G3P), the key precursor for phospholipid synthesis.
  Evidence for the pathway: by sequence model

Pathway: glycerophospholipid metabolism (membrane lipid metabolism) in Caulobacter vibrioides (strain ATCC 19089 / CIP 103742 / CB 15) (Caulobacter crescentus).
